Curated chemical-gene interactions, Comparative Toxicogenomics Database
Organism: Rattus norvegicus

Interactions in context:
- the compound inhibits the reaction [Ethanol results in decreased expression of AKT1 mRNA] (PMID 38341112)
- the compound inhibits the reaction [Ethanol results in decreased phosphorylation of AKT1 protein] (PMID 38341112)
- the compound inhibits the reaction [Ethanol results in increased expression of BAX mRNA] (PMID 38341112)
- the compound inhibits the reaction [Ethanol results in increased expression of BAX protein] (PMID 38341112)
- the compound inhibits the reaction [Ethanol results in decreased expression of BCL2 mRNA] (PMID 38341112)
- the compound inhibits the reaction [Ethanol results in decreased expression of BCL2 protein] (PMID 38341112)
- the compound inhibits the reaction [Ethanol results in increased expression of and results in increased cleavage of CASP3 protein] (PMID 38341112)
- the compound inhibits the reaction [Ethanol results in increased expression of CASP3 mRNA] (PMID 38341112)
- the compound inhibits the reaction [Ethanol results in increased expression of and results in increased cleavage of CASP9 protein] (PMID 38341112)
- the compound inhibits the reaction [Ethanol results in increased expression of CASP9 mRNA] (PMID 38341112)
- the compound inhibits the reaction [Ethanol results in decreased expression of IL10 protein] (PMID 38341112)
- the compound inhibits the reaction [Ethanol results in increased expression of IL6 protein] (PMID 38341112)
- the compound inhibits the reaction [Ethanol results in increased expression of MAPK1 mRNA] (PMID 38341112)
- the compound inhibits the reaction [Ethanol results in increased phosphorylation of MAPK1 protein] (PMID 38341112)
- the compound inhibits the reaction [Ethanol results in increased phosphorylation of MAPK3 protein] (PMID 38341112)
- the compound inhibits the reaction [Ethanol results in increased expression of PTGS2 mRNA] (PMID 38341112)
- the compound inhibits the reaction [Ethanol results in increased expression of PTGS2 protein] (PMID 38341112)
- the compound inhibits the reaction [Ethanol results in increased expression of TNF mRNA] (PMID 38341112)
- the compound inhibits the reaction [Ethanol results in increased expression of TNF protein] (PMID 38341112)

Effects on cell and tissue processes:
- the compound inhibits the reaction [[Ethanol affects amide metabolic process] which results in increased abundance of allantoic acid], in Serum (PMID 38341112)
- the compound inhibits the reaction [[Ethanol affects amino-acid betaine metabolic process] which results in increased abundance of Betaine], in Serum (PMID 38341112)
- the compound inhibits the reaction [[Ethanol affects amino acid metabolic process] which results in decreased abundance of Tryptophan], in Serum (PMID 38341112)
- the compound inhibits the reaction [[Ethanol affects amino acid metabolic process] which results in increased abundance of Citrulline], in Serum (PMID 38341112)
- the compound inhibits the reaction [[Ethanol affects amino acid metabolic process] which results in increased abundance of Histidine], in Serum (PMID 38341112)
- the compound inhibits the reaction [[Ethanol affects amino acid metabolic process] which results in increased abundance of Methionine], in Serum (PMID 38341112)
- the compound inhibits the reaction [[Ethanol affects amino acid metabolic process] which results in increased abundance of Norleucine], in Serum (PMID 38341112)
- the compound inhibits the reaction [[Ethanol affects fatty acid metabolic process] which results in increased abundance of arachidic acid], in Serum (PMID 38341112)
- the compound inhibits the reaction [[Ethanol affects heterocycle metabolic process] which results in increased abundance of benzothiazole], in Serum (PMID 38341112)
- the compound inhibits the reaction [Ethanol results in increased leukocyte migration involved in inflammatory response], in Stomach (PMID 38341112)
- the compound inhibits the reaction [[Ethanol results in increased lipid oxidation] which results in increased abundance of Malondialdehyde], in Stomach (PMID 38341112)
- the compound inhibits the reaction [[Ethanol affects nitric oxide metabolic process] which results in decreased abundance of Nitric Oxide], in Serum (PMID 38341112)
- the compound inhibits the reaction [[Ethanol affects prostaglandin metabolic process] which results in decreased abundance of Dinoprostone], in Stomach (PMID 38341112)
- the compound inhibits the reaction [[Ethanol affects steroid metabolic process] which results in increased abundance of Glycocholic Acid], in Serum (PMID 38341112)
- the compound inhibits the reaction [[Ethanol affects steroid metabolic process] which results in increased abundance of Taurochenodeoxycholic Acid], in Serum (PMID 38341112)
- the compound inhibits the reaction [[Ethanol affects steroid metabolic process] which results in increased abundance of Taurocholic Acid], in Serum (PMID 38341112)

Compound: wuji wan formula (MeSH C000601111)
